Olfr665 (MGI:MGI:3030499)
GO-CAM causal activity model. Organism: Mus musculus.

Annotated activities:
- Or52n3 acts causally upstream of or within G protein-coupled receptor signaling pathway [sequence alignment: PMID 14611657]
- Or52n3 acts causally upstream of or within sensory perception of smell [sequence alignment: PMID 14611657]
- Or52n3 has olfactory receptor activity [sequence alignment: PMID 14611657]
Other statements:
- Or52n3 (located in membrane) [sequence alignment: PMID 14611657]